Reaction: 2,5,7-trihydroxy-2-(4-hydroxyphenyl)-2,3-dihydro-4H-chromen-4-one + an oxidized flavin + H2O = a reduced flavin + O2 + (2S)-naringenin
Not balanced or not checked.

The same reaction in each source database:
- MetaCyc: (2S)-naringenin + a reduced [NADPH-hemoprotein reductase] + dioxygen => 2-hydroxynaringenin + an oxidized [NADPH-hemoprotein reductase] + H2O + H+

Names: flavanone 2-hydroxylase
EC numbers: 1.14.14.162 (flavanone 2-hydroxylase)
Source identifiers: MetaCyc RXN-14069
MetaNetX MNXR118506
